# Palinavir (USAN/INN)
KEGG drug D03840

## Properties
Formula: C41H52N6O5
Exact mass: 708.3999
Mol weight: 708.89

## Efficacy
Antiviral, HIV protease inhibitor

## Targets
HIV protease

## Pathways of the targets
Viral genome structure (ko03230)
Viral life cycle - HIV-1 (ko03250)

## Class
Antiviral
DG03107  Anti-HIV agent
DG01647  HIV protease inhibitor

## Classification
Drug groups > Antiviral > DG03107  Anti-HIV agent > DG01647  HIV protease inhibitor
Antimicrobials > Antivirals > Polyprotein cleavage inhibitor > HIV protease inhibitor

## Cross-references
CAS: 154612-39-2
PubChem: 17397926
ChEBI: 177549
LigandBox: D03840
J-GLOBAL: J825.315C
